Pathway: L-homocysteine biosynthesis
Organism: Pseudomonas putida (strain W619)

Class: Amino-acid biosynthesis

Sub-pathway: L-homocysteine from S-adenosyl-L-homocysteine
Step 1 of 1: Adenosylhomocysteinase, gene ahcY (PputW619_0489), UniProt B1J2Y8, EC 3.13.2.1
  S-adenosyl-L-homocysteine + H2O = L-homocysteine + adenosine [RHEA:21708]
  Cofactors: NAD(+)
  Location: Cytoplasm
  Function: May play a key role in the regulation of the intracellular concentration of adenosylhomocysteine.
  Evidence for the pathway: by sequence model
